Relations of Homo sapiens HAO2 in HumanCyc, through Pathway Commons
The pairs below are inferred automatically from reactions and complexes. Any citations are for those, not for the pair itself.

HAO2 catalyses a step that follows the step catalysed by PGP.
HAO2 catalyses a step that precedes the step catalysed by AGXT [PMID 6783036]; AGXT2 [PMID 20018850]; CAT [PMID 1999334, 10656833, 10666617, 10777549, 12872997]; CLYBL [PMID 24334609]; EPX; GPX1 [PMID 5549561, 8204670]; GPX2 [PMID 8428933]; GPX3 [PMID 3619451, 3668526]; GPX5; GPX6; GPX7 [PMID 22157330]; GPX8; LPO; OAT [PMID 6819292]; PRDX1; PRDX2; PXDN; PXDNL; TPO.
HAO2 controls consumption of glycolate.
HAO2 controls production of 2-oxo monocarboxylic acid; glyoxylate; hydrogen peroxide [PMID 10777549].